Pathway figure: Interactions between the renin–angiotensin–aldosterone system and coronavirus Disease-2019
Paper: Cardiovascular Pharmacology in the Time of COVID-19: A Focus on Angiotensin-Converting Enzyme 2. Leo F. Buckley, et al. J Cardiovasc Pharmacol. 2020 Apr 13 :10.1097/FJC.0000000000000840. PMC7219856, FIGURE 1
Automatic matches of the figure's words to Homo sapiens gene names (unchecked): ACE, ACE2, ADAM17, TMPRSS2

Caption: Interactions between the renin–angiotensin–aldosterone system and coronavirus Disease-2019. The complex RAAS regulates blood pressure, sodium and water retention and plays an important role in the pathogenesis of cardiovascular disease. Angiotensin-converting enzyme converts angiotensin-I to angiotensin-II, which mediates vasoconstriction, sodium and water retention and inflammation through the angiotensin type 1 receptor (red arrows). Angiotensin converting enzyme-2 (ACE2) counterbalances the angiotensin-II/angiotensin type 1 receptor pathway by converting angiotensin-II to angiotensin-(1-7), which binds the Mas receptor to mediate vasodilation and anti-inflammatory effects (yellow arrows). Importantly, the angiotensin-II/angiotensin type 1 receptor pathway leads to cleavage of membrane-bound ACE2 via ADAMS17 (green arrow). Severe acute respiratory coronavirus-2 (SARS-CoV-2) binds ACE2 and undergoes endocytosis to infect host cells. As a consequence, SARS-CoV-2 infection decreases membrane-bound ACE2 and impairs the beneficial effects of the angiotensin-(1-7)/Mas receptor axis.
